Pathway figure: Signal pathways involved in renal IRI
Paper: The protective effect of baicalin against renal ischemia-reperfusion injury through inhibition of inflammation and apoptosis. Miao Lin, et al. BMC Complement Altern Med. 2014;14:19-19. PMC3893527, F4
Automatic matches of the figure's words to Homo sapiens gene names (unchecked): MYD88, BAX, IL1B, TLR2, TLR4

Caption: Schematic diagram of signal pathways involved in renal IRI. Renal IRI induces oxidative stress and tissue injury, resulting in mitochondrial dysfunction and activation of the TLR2/4 signaling pathway, all of which are targets of baicalin treatment.
